1,2-dihexanoyl-sn-glycerol + (9Z)-octadecenoyl-CoA = 1,2-dihexanoyl-3-(9Z-octadecenoyl)-sn-glycerol + CoA
Rhea reaction RHEA:56540

Left side:
- 1,2-dihexanoyl-sn-glycerol: CHEBI:140526; formula C15H28O5, charge 0; SMILES CCCCCC(=O)OC[C@H](CO)OC(=O)CCCCC
- (9Z)-octadecenoyl-CoA [oleoyl-CoA(4−)]: CHEBI:57387; formula C39H64N7O17P3S, charge -4; SMILES CCCCCCCC/C=C\CCCCCCCC(=O)SCCNC(=O)CCNC(=O)[C@H](O)C(C)(C)COP(=O)([O-])OP(=O)([O-])OC[C@H]1O[C@@H](n2cnc3c(N)ncnc32)[C@H](O)[C@@H]1OP(=O)([O-])[O-]
Right side:
- 1,2-dihexanoyl-3-(9Z-octadecenoyl)-sn-glycerol [1,2-dihexanoyl-3-oleoyl-sn-glycerol]: CHEBI:140527; formula C33H60O6, charge 0; SMILES CCCCCCCC/C=C\CCCCCCCC(=O)OC[C@@H](COC(=O)CCCCC)OC(=O)CCCCC
- CoA [coenzyme A(4−)]: CHEBI:57287; formula C21H32N7O16P3S, charge -4; SMILES CC(C)(COP(=O)([O-])OP(=O)([O-])OC[C@H]1O[C@@H](n2cnc3c(N)ncnc32)[C@H](O)[C@@H]1OP(=O)([O-])[O-])[C@@H](O)C(=O)NCCC(=O)NCCS
Reaction SMILES (left to right): CCCCCC(=O)OC[C@H](CO)OC(=O)CCCCC.CCCCCCCC/C=C\CCCCCCCC(=O)SCCNC(=O)CCNC(=O)[C@H](O)C(C)(C)COP(=O)([O-])OP(=O)([O-])OC[C@H]1O[C@@H](N2C=NC3=C2N=CN=C3N)[C@H](O)[C@@H]1OP(=O)([O-])[O-]>>CCCCCCCC/C=C\CCCCCCCC(=O)OC[C@@H](COC(=O)CCCCC)OC(=O)CCCCC.CC(C)(COP(=O)([O-])OP(=O)([O-])OC[C@H]1O[C@@H](N2C=NC3=C2N=CN=C3N)[C@H](O)[C@@H]1OP(=O)([O-])[O-])[C@@H](O)C(=O)NCCC(=O)NCCS
Status: approved, chemically balanced.

Enzymes curated in Swiss-Prot (1 proteins, 1 organisms):
- Arabidopsis thaliana (Mouse-ear cress): DGAT2, Diacylglycerol O-acyltransferase 2 (Q9ASU1; physiological direction left-to-right; experimental; PMID:23770095)

Literature: PMID:23770095
